Peptides-with-Leader-Sequence (cpd27840) in ModelSEED biochemistry

Synonyms: a peptide with a leader sequence

MetaCyc Peptides-with-Leader-Sequence

Consumed in:
- H2O + Peptides-with-Leader-Sequence <=> Leader-Sequences + Peptides (rxn18115, EC 3.4.21.89)
- Peptides-with-Leader-Sequence <=> Leader-Sequences (rxn27560, EC 3.4.21.89)
- H2O + Peptides-with-Leader-Sequence <=> Leader-Sequences + Peptides-holder (rxn41562, EC 3.4.21.89)